Organism: Bos taurus
Source: PhosphoSitePlus regulatory sites

Modified sites with a known effect (2):
- Y24 phosphorylation: HSTPPSAyGSVKAYT | function: intracellular localization | process: exocytosis, induced; cytoskeletal reorganization | PMID 32917016
- S26 phosphorylation: TPPSAYGsVKAYTNF | function: sumoylation; molecular association, regulation; ubiquitination; intracellular localization; protein conformation | protein binding: ACTG1 (induced); ACTB (induced) | other binding: RNA (induced) | PMID 24780253; 28174683

Protein: ANXA2 (annexin A2)
Protein type: Calcium-binding; Lipid-binding; Motility/polarity/chemotaxis
UniProt: P04272
